DHX9
Organism: Homo sapiens

Complexes listed under this subunit:
DHX9 x2 [PDB; PDB:3vyy, PDB:8szp, PDB:3llm]